Glycogen biosynthesis in Chlamydia caviae (strain ATCC VR-813 / DSM 19441 / 03DC25 / GPIC) (Chlamydophila caviae)

Class: Glycan biosynthesis

Member: Glycogen synthase, gene glgA (CCA_00821), UniProt Q821W4, EC 2.4.1.21
  [(1->4)-alpha-D-glucosyl](n) + ADP-alpha-D-glucose = [(1->4)-alpha-D-glucosyl](n+1) + ADP + H(+) [RHEA:18189]
  Function: Synthesizes alpha-1,4-glucan chains using ADP-glucose.
  Evidence for the pathway: by sequence model
Member: 1,4-alpha-glucan branching enzyme GlgB, gene glgB (CCA_00268), UniProt Q823Y5, EC 2.4.1.18
  Transfers a segment of a (1->4)-alpha-D-glucan chain to a primary hydroxy group in a similar glucan chain.
  Evidence for the pathway: by sequence model
